Hmga1, Hipk2 mouse PMID:31582725
GO-CAM causal activity model. Organism: Mus musculus.

Activities:
1. activity of Hmga1 [genetic interaction: PMID 31582725]
   is causally upstream of or within respiratory system process [genetic interaction: PMID 31582725]
2. activity of Hipk2 [genetic interaction: PMID 31582725]
   is causally upstream of or within respiratory system process [genetic interaction: PMID 31582725]
3. activity of Hipk2 [genetic interaction: PMID 31582725]
   is causally upstream of or within lung morphogenesis [genetic interaction: PMID 31582725]
4. activity of Hmga1 [genetic interaction: PMID 31582725]
   is causally upstream of or within lung morphogenesis [genetic interaction: PMID 31582725]
5. activity of Hipk2 [genetic interaction: PMID 31582725]
   is causally upstream of or within gene expression [genetic interaction: PMID 31582725]
6. activity of Hmga1 [genetic interaction: PMID 31582725]
   is causally upstream of or within gene expression [genetic interaction: PMID 31582725]
7. activity of Hipk2 [genetic interaction: PMID 31582725]
   is causally upstream of or within thyroid gland development [genetic interaction: PMID 31582725]
8. activity of Hmga1 [genetic interaction: PMID 31582725]
   is causally upstream of or within thyroid gland development [genetic interaction: PMID 31582725]

Gene products: Hipk2, Hmga1